One subsystem of sintGEM, a genome-scale metabolic model of Sungouiella intermedia: 568 reactions and 35 genes (part 2 of 5).

121. MLCL (2-16:1, 3-18:1, 4-16:1):PC (1-16:0, 2-16:1) acyltransferase, mitochondrial membrane, EC 2.3.1.23
   monolysocardiolipin (2-16:1, 3-18:1, 4-16:1) + phosphatidylcholine (1-16:0, 2-16:1) ⇌ cardiolipin (1-16:1, 2-16:1, 3-18:1, 4-16:1) + 1-acylglycerophosphocholine (16:0)  (mitochondrial membrane)
   Genes: YPR140W [Seq_5514]
   Evidence: PMID 22345606

122. MLCL (2-16:1, 3-18:1, 4-16:1):PC (1-16:1, 2-16:1) acyltransferase, mitochondrial membrane, EC 2.3.1.23
   monolysocardiolipin (2-16:1, 3-18:1, 4-16:1) + phosphatidylcholine (1-16:1, 2-16:1) ⇌ cardiolipin (1-16:1, 2-16:1, 3-18:1, 4-16:1) + 1-acylglycerophosphocholine (16:1)  (mitochondrial membrane)
   Genes: YPR140W [Seq_5514]
   Evidence: PMID 22345606

123. MLCL (2-16:1, 3-18:1, 4-16:1):PC (1-18:0, 2-16:1) acyltransferase, mitochondrial membrane, EC 2.3.1.23
   monolysocardiolipin (2-16:1, 3-18:1, 4-16:1) + phosphatidylcholine (1-18:0, 2-16:1) ⇌ cardiolipin (1-16:1, 2-16:1, 3-18:1, 4-16:1) + 1-acylglycerophosphocholine (18:0)  (mitochondrial membrane)
   Genes: YPR140W [Seq_5514]
   Evidence: PMID 22345606

124. MLCL (2-16:1, 3-18:1, 4-16:1):PC (1-18:1, 2-16:1) acyltransferase, mitochondrial membrane, EC 2.3.1.23
   monolysocardiolipin (2-16:1, 3-18:1, 4-16:1) + phosphatidylcholine (1-18:1, 2-16:1) ⇌ cardiolipin (1-16:1, 2-16:1, 3-18:1, 4-16:1) + 1-acylglycerophosphocholine (18:1)  (mitochondrial membrane)
   Genes: YPR140W [Seq_5514]
   Evidence: PMID 22345606

125. MLCL (1-16:1, 2-16:1, 4-16:1):PC (1-16:1, 2-18:1) acyltransferase, mitochondrial membrane, EC 2.3.1.23
   monolysocardiolipin (1-16:1, 2-16:1, 4-16:1) + phosphatidylcholine (1-16:1, 2-18:1) ⇌ cardiolipin (1-16:1, 2-16:1, 3-18:1, 4-16:1) + 1-acylglycerophosphocholine (16:1)  (mitochondrial membrane)
   Genes: YPR140W [Seq_5514]
   Evidence: PMID 22345606

126. MLCL (1-16:1, 2-16:1, 4-16:1):PC (1-18:0, 2-18:1) acyltransferase, mitochondrial membrane, EC 2.3.1.23
   monolysocardiolipin (1-16:1, 2-16:1, 4-16:1) + phosphatidylcholine (1-18:0, 2-18:1) ⇌ cardiolipin (1-16:1, 2-16:1, 3-18:1, 4-16:1) + 1-acylglycerophosphocholine (18:0)  (mitochondrial membrane)
   Genes: YPR140W [Seq_5514]
   Evidence: PMID 22345606

127. MLCL (1-16:1, 2-16:1, 4-16:1):PC (1-18:1, 2-18:1) acyltransferase, mitochondrial membrane, EC 2.3.1.23
   monolysocardiolipin (1-16:1, 2-16:1, 4-16:1) + phosphatidylcholine (1-18:1, 2-18:1) ⇌ cardiolipin (1-16:1, 2-16:1, 3-18:1, 4-16:1) + 1-acylglycerophosphocholine (18:1)  (mitochondrial membrane)
   Genes: YPR140W [Seq_5514]
   Evidence: PMID 22345606

128. MLCL (2-16:1, 3-18:0, 4-16:1):PC (1-18:1, 2-16:1) acyltransferase, mitochondrial membrane, EC 2.3.1.23
   monolysocardiolipin (2-16:1, 3-18:0, 4-16:1) + phosphatidylcholine (1-18:1, 2-16:1) ⇌ cardiolipin (1-16:1, 2-16:1, 3-18:0, 4-16:1) + 1-acylglycerophosphocholine (18:1)  (mitochondrial membrane)
   Genes: YPR140W [Seq_5514]
   Evidence: PMID 22345606

129. MLCL (2-16:1, 3-18:0, 4-16:1):PC (1-16:0, 2-16:1) acyltransferase, mitochondrial membrane, EC 2.3.1.23
   monolysocardiolipin (2-16:1, 3-18:0, 4-16:1) + phosphatidylcholine (1-16:0, 2-16:1) ⇌ cardiolipin (1-16:1, 2-16:1, 3-18:0, 4-16:1) + 1-acylglycerophosphocholine (16:0)  (mitochondrial membrane)
   Genes: YPR140W [Seq_5514]
   Evidence: PMID 22345606

130. MLCL (2-16:1, 3-18:0, 4-16:1):PC (1-18:0, 2-16:1) acyltransferase, mitochondrial membrane, EC 2.3.1.23
   monolysocardiolipin (2-16:1, 3-18:0, 4-16:1) + phosphatidylcholine (1-18:0, 2-16:1) ⇌ cardiolipin (1-16:1, 2-16:1, 3-18:0, 4-16:1) + 1-acylglycerophosphocholine (18:0)  (mitochondrial membrane)
   Genes: YPR140W [Seq_5514]
   Evidence: PMID 22345606

131. MLCL (2-16:1, 3-18:0, 4-16:1):PC (1-18:0, 2-18:1) acyltransferase, mitochondrial membrane, EC 2.3.1.23
   monolysocardiolipin (2-16:1, 3-18:0, 4-16:1) + phosphatidylcholine (1-18:0, 2-18:1) ⇌ cardiolipin (1-18:1, 2-16:1, 3-18:0, 4-16:1) + 1-acylglycerophosphocholine (18:0)  (mitochondrial membrane)
   Genes: YPR140W [Seq_5514]
   Evidence: PMID 22345606

132. CL (1-18:1, 2-16:1, 3-18:0, 4-16:1) phospholipase (3-position), mitochondrial membrane, EC 3.5.1.-
   H2O + cardiolipin (1-18:1, 2-16:1, 3-18:0, 4-16:1) → H+ + stearate + monolysocardiolipin (1-18:1, 2-16:1, 4-16:1)  (mitochondrial membrane)
   Genes: YGR110W [Seq_3386]
   Evidence: PMID 22345606

133. MLCL (1-18:1, 2-16:1, 4-16:1):PC (1-16:0, 2-18:1) acyltransferase, mitochondrial membrane, EC 2.3.1.23
   monolysocardiolipin (1-18:1, 2-16:1, 4-16:1) + phosphatidylcholine (1-16:0, 2-18:1) ⇌ cardiolipin (1-18:1, 2-16:1, 3-18:1, 4-16:1) + 1-acylglycerophosphocholine (16:0)  (mitochondrial membrane)
   Genes: YPR140W [Seq_5514]
   Evidence: PMID 22345606

134. MLCL (2-16:1, 3-18:1, 4-16:1):PC (1-16:0, 2-18:1) acyltransferase, mitochondrial membrane, EC 2.3.1.23
   monolysocardiolipin (2-16:1, 3-18:1, 4-16:1) + phosphatidylcholine (1-16:0, 2-18:1) ⇌ cardiolipin (1-18:1, 2-16:1, 3-18:1, 4-16:1) + 1-acylglycerophosphocholine (16:0)  (mitochondrial membrane)
   Genes: YPR140W [Seq_5514]
   Evidence: PMID 22345606

135. MLCL (2-16:1, 3-18:1, 4-16:1):PC (1-16:1, 2-18:1) acyltransferase, mitochondrial membrane, EC 2.3.1.23
   monolysocardiolipin (2-16:1, 3-18:1, 4-16:1) + phosphatidylcholine (1-16:1, 2-18:1) ⇌ cardiolipin (1-18:1, 2-16:1, 3-18:1, 4-16:1) + 1-acylglycerophosphocholine (16:1)  (mitochondrial membrane)
   Genes: YPR140W [Seq_5514]
   Evidence: PMID 22345606

136. MLCL (2-16:1, 3-18:1, 4-16:1):PC (1-18:0, 2-18:1) acyltransferase, mitochondrial membrane, EC 2.3.1.23
   monolysocardiolipin (2-16:1, 3-18:1, 4-16:1) + phosphatidylcholine (1-18:0, 2-18:1) ⇌ cardiolipin (1-18:1, 2-16:1, 3-18:1, 4-16:1) + 1-acylglycerophosphocholine (18:0)  (mitochondrial membrane)
   Genes: YPR140W [Seq_5514]
   Evidence: PMID 22345606

137. MLCL (2-16:1, 3-18:1, 4-16:1):PC (1-18:1, 2-18:1) acyltransferase, mitochondrial membrane, EC 2.3.1.23
   monolysocardiolipin (2-16:1, 3-18:1, 4-16:1) + phosphatidylcholine (1-18:1, 2-18:1) ⇌ cardiolipin (1-18:1, 2-16:1, 3-18:1, 4-16:1) + 1-acylglycerophosphocholine (18:1)  (mitochondrial membrane)
   Genes: YPR140W [Seq_5514]
   Evidence: PMID 22345606

138. MLCL (1-18:1, 2-16:1, 4-16:1):PC (1-16:1, 2-18:1) acyltransferase, mitochondrial membrane, EC 2.3.1.23
   monolysocardiolipin (1-18:1, 2-16:1, 4-16:1) + phosphatidylcholine (1-16:1, 2-18:1) ⇌ cardiolipin (1-18:1, 2-16:1, 3-18:1, 4-16:1) + 1-acylglycerophosphocholine (16:1)  (mitochondrial membrane)
   Genes: YPR140W [Seq_5514]
   Evidence: PMID 22345606

139. MLCL (1-18:1, 2-16:1, 4-16:1):PC (1-18:0, 2-18:1) acyltransferase, mitochondrial membrane, EC 2.3.1.23
   monolysocardiolipin (1-18:1, 2-16:1, 4-16:1) + phosphatidylcholine (1-18:0, 2-18:1) ⇌ cardiolipin (1-18:1, 2-16:1, 3-18:1, 4-16:1) + 1-acylglycerophosphocholine (18:0)  (mitochondrial membrane)
   Genes: YPR140W [Seq_5514]
   Evidence: PMID 22345606

140. MLCL (1-18:1, 2-16:1, 4-16:1):PC (1-18:1, 2-18:1) acyltransferase, mitochondrial membrane, EC 2.3.1.23
   monolysocardiolipin (1-18:1, 2-16:1, 4-16:1) + phosphatidylcholine (1-18:1, 2-18:1) ⇌ cardiolipin (1-18:1, 2-16:1, 3-18:1, 4-16:1) + 1-acylglycerophosphocholine (18:1)  (mitochondrial membrane)
   Genes: YPR140W [Seq_5514]
   Evidence: PMID 22345606

141. MLCL (2-16:1, 3-18:0, 4-16:1):PC (1-18:1, 2-18:1) acyltransferase, mitochondrial membrane, EC 2.3.1.23
   monolysocardiolipin (2-16:1, 3-18:0, 4-16:1) + phosphatidylcholine (1-18:1, 2-18:1) ⇌ cardiolipin (1-18:1, 2-16:1, 3-18:0, 4-16:1) + 1-acylglycerophosphocholine (18:1)  (mitochondrial membrane)
   Genes: YPR140W [Seq_5514]
   Evidence: PMID 22345606

142. MLCL (2-16:1, 3-18:0, 4-16:1):PC (1-16:0, 2-18:1) acyltransferase, mitochondrial membrane, EC 2.3.1.23
   monolysocardiolipin (2-16:1, 3-18:0, 4-16:1) + phosphatidylcholine (1-16:0, 2-18:1) ⇌ cardiolipin (1-18:1, 2-16:1, 3-18:0, 4-16:1) + 1-acylglycerophosphocholine (16:0)  (mitochondrial membrane)
   Genes: YPR140W [Seq_5514]
   Evidence: PMID 22345606

143. MLCL (2-16:1, 3-18:0, 4-16:1):PC (1-16:1, 2-18:1) acyltransferase, mitochondrial membrane, EC 2.3.1.23
   monolysocardiolipin (2-16:1, 3-18:0, 4-16:1) + phosphatidylcholine (1-16:1, 2-18:1) ⇌ cardiolipin (1-18:1, 2-16:1, 3-18:0, 4-16:1) + 1-acylglycerophosphocholine (16:1)  (mitochondrial membrane)
   Genes: YPR140W [Seq_5514]
   Evidence: PMID 22345606

144. MLCL (2-16:1, 3-16:0, 4-18:1):PC (1-16:1, 2-16:1) acyltransferase, mitochondrial membrane, EC 2.3.1.23
   monolysocardiolipin (2-16:1, 3-16:0, 4-18:1) + phosphatidylcholine (1-16:1, 2-16:1) ⇌ cardiolipin (1-16:1, 2-16:1, 3-16:0, 4-18:1) + 1-acylglycerophosphocholine (16:1)  (mitochondrial membrane)
   Genes: YPR140W [Seq_5514]
   Evidence: PMID 22345606

145. CL (1-16:1, 2-16:1, 3-16:0, 4-18:1) phospholipase (3-position), mitochondrial membrane, EC 3.5.1.-
   H2O + cardiolipin (1-16:1, 2-16:1, 3-16:0, 4-18:1) → H+ + palmitate + monolysocardiolipin (1-16:1, 2-16:1, 4-18:1)  (mitochondrial membrane)
   Genes: YGR110W [Seq_3386]
   Evidence: PMID 22345606

146. MLCL (1-16:1, 2-16:1, 4-18:1):PC (1-16:0, 2-16:1) acyltransferase, mitochondrial membrane, EC 2.3.1.23
   monolysocardiolipin (1-16:1, 2-16:1, 4-18:1) + phosphatidylcholine (1-16:0, 2-16:1) ⇌ cardiolipin (1-16:1, 2-16:1, 3-16:1, 4-18:1) + 1-acylglycerophosphocholine (16:0)  (mitochondrial membrane)
   Genes: YPR140W [Seq_5514]
   Evidence: PMID 22345606

147. MLCL (2-16:1, 3-16:1, 4-18:1):PC (1-16:0, 2-16:1) acyltransferase, mitochondrial membrane, EC 2.3.1.23
   monolysocardiolipin (2-16:1, 3-16:1, 4-18:1) + phosphatidylcholine (1-16:0, 2-16:1) ⇌ cardiolipin (1-16:1, 2-16:1, 3-16:1, 4-18:1) + 1-acylglycerophosphocholine (16:0)  (mitochondrial membrane)
   Genes: YPR140W [Seq_5514]
   Evidence: PMID 22345606

148. MLCL (2-16:1, 3-16:1, 4-18:1):PC (1-16:1, 2-16:1) acyltransferase, mitochondrial membrane, EC 2.3.1.23
   monolysocardiolipin (2-16:1, 3-16:1, 4-18:1) + phosphatidylcholine (1-16:1, 2-16:1) ⇌ cardiolipin (1-16:1, 2-16:1, 3-16:1, 4-18:1) + 1-acylglycerophosphocholine (16:1)  (mitochondrial membrane)
   Genes: YPR140W [Seq_5514]
   Evidence: PMID 22345606

149. MLCL (2-16:1, 3-16:1, 4-18:1):PC (1-18:0, 2-16:1) acyltransferase, mitochondrial membrane, EC 2.3.1.23
   monolysocardiolipin (2-16:1, 3-16:1, 4-18:1) + phosphatidylcholine (1-18:0, 2-16:1) ⇌ cardiolipin (1-16:1, 2-16:1, 3-16:1, 4-18:1) + 1-acylglycerophosphocholine (18:0)  (mitochondrial membrane)
   Genes: YPR140W [Seq_5514]
   Evidence: PMID 22345606

150. MLCL (2-16:1, 3-16:1, 4-18:1):PC (1-18:1, 2-16:1) acyltransferase, mitochondrial membrane, EC 2.3.1.23
   monolysocardiolipin (2-16:1, 3-16:1, 4-18:1) + phosphatidylcholine (1-18:1, 2-16:1) ⇌ cardiolipin (1-16:1, 2-16:1, 3-16:1, 4-18:1) + 1-acylglycerophosphocholine (18:1)  (mitochondrial membrane)
   Genes: YPR140W [Seq_5514]
   Evidence: PMID 22345606

151. MLCL (1-16:1, 2-16:1, 4-18:1):PC (1-16:1, 2-16:1) acyltransferase, mitochondrial membrane, EC 2.3.1.23
   monolysocardiolipin (1-16:1, 2-16:1, 4-18:1) + phosphatidylcholine (1-16:1, 2-16:1) ⇌ cardiolipin (1-16:1, 2-16:1, 3-16:1, 4-18:1) + 1-acylglycerophosphocholine (16:1)  (mitochondrial membrane)
   Genes: YPR140W [Seq_5514]
   Evidence: PMID 22345606

152. MLCL (1-16:1, 2-16:1, 4-18:1):PC (1-18:0, 2-16:1) acyltransferase, mitochondrial membrane, EC 2.3.1.23
   monolysocardiolipin (1-16:1, 2-16:1, 4-18:1) + phosphatidylcholine (1-18:0, 2-16:1) ⇌ cardiolipin (1-16:1, 2-16:1, 3-16:1, 4-18:1) + 1-acylglycerophosphocholine (18:0)  (mitochondrial membrane)
   Genes: YPR140W [Seq_5514]
   Evidence: PMID 22345606

153. MLCL (1-16:1, 2-16:1, 4-18:1):PC (1-18:1, 2-16:1) acyltransferase, mitochondrial membrane, EC 2.3.1.23
   monolysocardiolipin (1-16:1, 2-16:1, 4-18:1) + phosphatidylcholine (1-18:1, 2-16:1) ⇌ cardiolipin (1-16:1, 2-16:1, 3-16:1, 4-18:1) + 1-acylglycerophosphocholine (18:1)  (mitochondrial membrane)
   Genes: YPR140W [Seq_5514]
   Evidence: PMID 22345606

154. MLCL (2-16:1, 3-16:0, 4-18:1):PC (1-18:1, 2-16:1) acyltransferase, mitochondrial membrane, EC 2.3.1.23
   monolysocardiolipin (2-16:1, 3-16:0, 4-18:1) + phosphatidylcholine (1-18:1, 2-16:1) ⇌ cardiolipin (1-16:1, 2-16:1, 3-16:0, 4-18:1) + 1-acylglycerophosphocholine (18:1)  (mitochondrial membrane)
   Genes: YPR140W [Seq_5514]
   Evidence: PMID 22345606

155. MLCL (2-16:1, 3-16:0, 4-18:1):PC (1-16:0, 2-16:1) acyltransferase, mitochondrial membrane, EC 2.3.1.23
   monolysocardiolipin (2-16:1, 3-16:0, 4-18:1) + phosphatidylcholine (1-16:0, 2-16:1) ⇌ cardiolipin (1-16:1, 2-16:1, 3-16:0, 4-18:1) + 1-acylglycerophosphocholine (16:0)  (mitochondrial membrane)
   Genes: YPR140W [Seq_5514]
   Evidence: PMID 22345606

156. MLCL (2-16:1, 3-16:0, 4-18:1):PC (1-18:0, 2-16:1) acyltransferase, mitochondrial membrane, EC 2.3.1.23
   monolysocardiolipin (2-16:1, 3-16:0, 4-18:1) + phosphatidylcholine (1-18:0, 2-16:1) ⇌ cardiolipin (1-16:1, 2-16:1, 3-16:0, 4-18:1) + 1-acylglycerophosphocholine (18:0)  (mitochondrial membrane)
   Genes: YPR140W [Seq_5514]
   Evidence: PMID 22345606

157. MLCL (2-16:1, 3-16:0, 4-18:1):PC (1-18:0, 2-18:1) acyltransferase, mitochondrial membrane, EC 2.3.1.23
   monolysocardiolipin (2-16:1, 3-16:0, 4-18:1) + phosphatidylcholine (1-18:0, 2-18:1) ⇌ cardiolipin (1-18:1, 2-16:1, 3-16:0, 4-18:1) + 1-acylglycerophosphocholine (18:0)  (mitochondrial membrane)
   Genes: YPR140W [Seq_5514]
   Evidence: PMID 22345606

158. CL (1-18:1, 2-16:1, 3-16:0, 4-18:1) phospholipase (3-position), mitochondrial membrane, EC 3.5.1.-
   H2O + cardiolipin (1-18:1, 2-16:1, 3-16:0, 4-18:1) → H+ + palmitate + monolysocardiolipin (1-18:1, 2-16:1, 4-18:1)  (mitochondrial membrane)
   Genes: YGR110W [Seq_3386]
   Evidence: PMID 22345606

159. MLCL (1-18:1, 2-16:1, 4-18:1):PC (1-16:0, 2-16:1) acyltransferase, mitochondrial membrane, EC 2.3.1.23
   monolysocardiolipin (1-18:1, 2-16:1, 4-18:1) + phosphatidylcholine (1-16:0, 2-16:1) ⇌ cardiolipin (1-18:1, 2-16:1, 3-16:1, 4-18:1) + 1-acylglycerophosphocholine (16:0)  (mitochondrial membrane)
   Genes: YPR140W [Seq_5514]
   Evidence: PMID 22345606

160. MLCL (2-16:1, 3-16:1, 4-18:1):PC (1-16:0, 2-18:1) acyltransferase, mitochondrial membrane, EC 2.3.1.23
   monolysocardiolipin (2-16:1, 3-16:1, 4-18:1) + phosphatidylcholine (1-16:0, 2-18:1) ⇌ cardiolipin (1-18:1, 2-16:1, 3-16:1, 4-18:1) + 1-acylglycerophosphocholine (16:0)  (mitochondrial membrane)
   Genes: YPR140W [Seq_5514]
   Evidence: PMID 22345606

161. MLCL (2-16:1, 3-16:1, 4-18:1):PC (1-16:1, 2-18:1) acyltransferase, mitochondrial membrane, EC 2.3.1.23
   monolysocardiolipin (2-16:1, 3-16:1, 4-18:1) + phosphatidylcholine (1-16:1, 2-18:1) ⇌ cardiolipin (1-18:1, 2-16:1, 3-16:1, 4-18:1) + 1-acylglycerophosphocholine (16:1)  (mitochondrial membrane)
   Genes: YPR140W [Seq_5514]
   Evidence: PMID 22345606

162. MLCL (2-16:1, 3-16:1, 4-18:1):PC (1-18:0, 2-18:1) acyltransferase, mitochondrial membrane, EC 2.3.1.23
   monolysocardiolipin (2-16:1, 3-16:1, 4-18:1) + phosphatidylcholine (1-18:0, 2-18:1) ⇌ cardiolipin (1-18:1, 2-16:1, 3-16:1, 4-18:1) + 1-acylglycerophosphocholine (18:0)  (mitochondrial membrane)
   Genes: YPR140W [Seq_5514]
   Evidence: PMID 22345606

163. MLCL (2-16:1, 3-16:1, 4-18:1):PC (1-18:1, 2-18:1) acyltransferase, mitochondrial membrane, EC 2.3.1.23
   monolysocardiolipin (2-16:1, 3-16:1, 4-18:1) + phosphatidylcholine (1-18:1, 2-18:1) ⇌ cardiolipin (1-18:1, 2-16:1, 3-16:1, 4-18:1) + 1-acylglycerophosphocholine (18:1)  (mitochondrial membrane)
   Genes: YPR140W [Seq_5514]
   Evidence: PMID 22345606

164. MLCL (1-18:1, 2-16:1, 4-18:1):PC (1-16:1, 2-16:1) acyltransferase, mitochondrial membrane, EC 2.3.1.23
   monolysocardiolipin (1-18:1, 2-16:1, 4-18:1) + phosphatidylcholine (1-16:1, 2-16:1) ⇌ cardiolipin (1-18:1, 2-16:1, 3-16:1, 4-18:1) + 1-acylglycerophosphocholine (16:1)  (mitochondrial membrane)
   Genes: YPR140W [Seq_5514]
   Evidence: PMID 22345606

165. MLCL (1-18:1, 2-16:1, 4-18:1):PC (1-18:0, 2-16:1) acyltransferase, mitochondrial membrane, EC 2.3.1.23
   monolysocardiolipin (1-18:1, 2-16:1, 4-18:1) + phosphatidylcholine (1-18:0, 2-16:1) ⇌ cardiolipin (1-18:1, 2-16:1, 3-16:1, 4-18:1) + 1-acylglycerophosphocholine (18:0)  (mitochondrial membrane)
   Genes: YPR140W [Seq_5514]
   Evidence: PMID 22345606

166. MLCL (1-18:1, 2-16:1, 4-18:1):PC (1-18:1, 2-16:1) acyltransferase, mitochondrial membrane, EC 2.3.1.23
   monolysocardiolipin (1-18:1, 2-16:1, 4-18:1) + phosphatidylcholine (1-18:1, 2-16:1) ⇌ cardiolipin (1-18:1, 2-16:1, 3-16:1, 4-18:1) + 1-acylglycerophosphocholine (18:1)  (mitochondrial membrane)
   Genes: YPR140W [Seq_5514]
   Evidence: PMID 22345606

167. MLCL (2-16:1, 3-16:0, 4-18:1):PC (1-18:1, 2-18:1) acyltransferase, mitochondrial membrane, EC 2.3.1.23
   monolysocardiolipin (2-16:1, 3-16:0, 4-18:1) + phosphatidylcholine (1-18:1, 2-18:1) ⇌ cardiolipin (1-18:1, 2-16:1, 3-16:0, 4-18:1) + 1-acylglycerophosphocholine (18:1)  (mitochondrial membrane)
   Genes: YPR140W [Seq_5514]
   Evidence: PMID 22345606

168. MLCL (2-16:1, 3-16:0, 4-18:1):PC (1-16:0, 2-18:1) acyltransferase, mitochondrial membrane, EC 2.3.1.23
   monolysocardiolipin (2-16:1, 3-16:0, 4-18:1) + phosphatidylcholine (1-16:0, 2-18:1) ⇌ cardiolipin (1-18:1, 2-16:1, 3-16:0, 4-18:1) + 1-acylglycerophosphocholine (16:0)  (mitochondrial membrane)
   Genes: YPR140W [Seq_5514]
   Evidence: PMID 22345606

169. MLCL (2-16:1, 3-16:0, 4-18:1):PC (1-16:1, 2-18:1) acyltransferase, mitochondrial membrane, EC 2.3.1.23
   monolysocardiolipin (2-16:1, 3-16:0, 4-18:1) + phosphatidylcholine (1-16:1, 2-18:1) ⇌ cardiolipin (1-18:1, 2-16:1, 3-16:0, 4-18:1) + 1-acylglycerophosphocholine (16:1)  (mitochondrial membrane)
   Genes: YPR140W [Seq_5514]
   Evidence: PMID 22345606

170. MLCL (2-18:1, 3-16:0, 4-16:1):PC (1-16:1, 2-16:1) acyltransferase, mitochondrial membrane, EC 2.3.1.23
   monolysocardiolipin (2-18:1, 3-16:0, 4-16:1) + phosphatidylcholine (1-16:1, 2-16:1) ⇌ cardiolipin (1-16:1, 2-18:1, 3-16:0, 4-16:1) + 1-acylglycerophosphocholine (16:1)  (mitochondrial membrane)
   Genes: YPR140W [Seq_5514]
   Evidence: PMID 22345606

171. CL (1-16:1, 2-18:1, 3-16:0, 4-16:1) phospholipase (3-position), mitochondrial membrane, EC 3.5.1.-
   H2O + cardiolipin (1-16:1, 2-18:1, 3-16:0, 4-16:1) → H+ + palmitate + monolysocardiolipin (1-16:1, 2-18:1, 4-16:1)  (mitochondrial membrane)
   Genes: YGR110W [Seq_3386]
   Evidence: PMID 22345606

172. MLCL (1-16:1, 2-18:1, 4-16:1):PC (1-16:0, 2-16:1) acyltransferase, mitochondrial membrane, EC 2.3.1.23
   monolysocardiolipin (1-16:1, 2-18:1, 4-16:1) + phosphatidylcholine (1-16:0, 2-16:1) ⇌ cardiolipin (1-16:1, 2-18:1, 3-16:1, 4-16:1) + 1-acylglycerophosphocholine (16:0)  (mitochondrial membrane)
   Genes: YPR140W [Seq_5514]
   Evidence: PMID 22345606

173. MLCL (2-18:1, 3-16:1, 4-16:1):PC (1-16:0, 2-16:1) acyltransferase, mitochondrial membrane, EC 2.3.1.23
   monolysocardiolipin (2-18:1, 3-16:1, 4-16:1) + phosphatidylcholine (1-16:0, 2-16:1) ⇌ cardiolipin (1-16:1, 2-18:1, 3-16:1, 4-16:1) + 1-acylglycerophosphocholine (16:0)  (mitochondrial membrane)
   Genes: YPR140W [Seq_5514]
   Evidence: PMID 22345606

174. MLCL (2-18:1, 3-16:1, 4-16:1):PC (1-16:1, 2-16:1) acyltransferase, mitochondrial membrane, EC 2.3.1.23
   monolysocardiolipin (2-18:1, 3-16:1, 4-16:1) + phosphatidylcholine (1-16:1, 2-16:1) ⇌ cardiolipin (1-16:1, 2-18:1, 3-16:1, 4-16:1) + 1-acylglycerophosphocholine (16:1)  (mitochondrial membrane)
   Genes: YPR140W [Seq_5514]
   Evidence: PMID 22345606

175. MLCL (2-18:1, 3-16:1, 4-16:1):PC (1-18:0, 2-16:1) acyltransferase, mitochondrial membrane, EC 2.3.1.23
   monolysocardiolipin (2-18:1, 3-16:1, 4-16:1) + phosphatidylcholine (1-18:0, 2-16:1) ⇌ cardiolipin (1-16:1, 2-18:1, 3-16:1, 4-16:1) + 1-acylglycerophosphocholine (18:0)  (mitochondrial membrane)
   Genes: YPR140W [Seq_5514]
   Evidence: PMID 22345606

176. MLCL (2-18:1, 3-16:1, 4-16:1):PC (1-18:1, 2-16:1) acyltransferase, mitochondrial membrane, EC 2.3.1.23
   monolysocardiolipin (2-18:1, 3-16:1, 4-16:1) + phosphatidylcholine (1-18:1, 2-16:1) ⇌ cardiolipin (1-16:1, 2-18:1, 3-16:1, 4-16:1) + 1-acylglycerophosphocholine (18:1)  (mitochondrial membrane)
   Genes: YPR140W [Seq_5514]
   Evidence: PMID 22345606

177. MLCL (1-16:1, 2-18:1, 4-16:1):PC (1-16:1, 2-16:1) acyltransferase, mitochondrial membrane, EC 2.3.1.23
   monolysocardiolipin (1-16:1, 2-18:1, 4-16:1) + phosphatidylcholine (1-16:1, 2-16:1) ⇌ cardiolipin (1-16:1, 2-18:1, 3-16:1, 4-16:1) + 1-acylglycerophosphocholine (16:1)  (mitochondrial membrane)
   Genes: YPR140W [Seq_5514]
   Evidence: PMID 22345606

178. MLCL (1-16:1, 2-18:1, 4-16:1):PC (1-18:0, 2-16:1) acyltransferase, mitochondrial membrane, EC 2.3.1.23
   monolysocardiolipin (1-16:1, 2-18:1, 4-16:1) + phosphatidylcholine (1-18:0, 2-16:1) ⇌ cardiolipin (1-16:1, 2-18:1, 3-16:1, 4-16:1) + 1-acylglycerophosphocholine (18:0)  (mitochondrial membrane)
   Genes: YPR140W [Seq_5514]
   Evidence: PMID 22345606

179. MLCL (1-16:1, 2-18:1, 4-16:1):PC (1-18:1, 2-16:1) acyltransferase, mitochondrial membrane, EC 2.3.1.23
   monolysocardiolipin (1-16:1, 2-18:1, 4-16:1) + phosphatidylcholine (1-18:1, 2-16:1) ⇌ cardiolipin (1-16:1, 2-18:1, 3-16:1, 4-16:1) + 1-acylglycerophosphocholine (18:1)  (mitochondrial membrane)
   Genes: YPR140W [Seq_5514]
   Evidence: PMID 22345606

180. MLCL (2-18:1, 3-16:0, 4-16:1):PC (1-18:1, 2-16:1) acyltransferase, mitochondrial membrane, EC 2.3.1.23
   monolysocardiolipin (2-18:1, 3-16:0, 4-16:1) + phosphatidylcholine (1-18:1, 2-16:1) ⇌ cardiolipin (1-16:1, 2-18:1, 3-16:0, 4-16:1) + 1-acylglycerophosphocholine (18:1)  (mitochondrial membrane)
   Genes: YPR140W [Seq_5514]
   Evidence: PMID 22345606

181. MLCL (2-18:1, 3-16:0, 4-16:1):PC (1-16:0, 2-16:1) acyltransferase, mitochondrial membrane, EC 2.3.1.23
   monolysocardiolipin (2-18:1, 3-16:0, 4-16:1) + phosphatidylcholine (1-16:0, 2-16:1) ⇌ cardiolipin (1-16:1, 2-18:1, 3-16:0, 4-16:1) + 1-acylglycerophosphocholine (16:0)  (mitochondrial membrane)
   Genes: YPR140W [Seq_5514]
   Evidence: PMID 22345606

182. MLCL (2-18:1, 3-16:0, 4-16:1):PC (1-18:0, 2-16:1) acyltransferase, mitochondrial membrane, EC 2.3.1.23
   monolysocardiolipin (2-18:1, 3-16:0, 4-16:1) + phosphatidylcholine (1-18:0, 2-16:1) ⇌ cardiolipin (1-16:1, 2-18:1, 3-16:0, 4-16:1) + 1-acylglycerophosphocholine (18:0)  (mitochondrial membrane)
   Genes: YPR140W [Seq_5514]
   Evidence: PMID 22345606

183. MLCL (2-18:1, 3-16:0, 4-16:1):PC (1-18:0, 2-18:1) acyltransferase, mitochondrial membrane, EC 2.3.1.23
   monolysocardiolipin (2-18:1, 3-16:0, 4-16:1) + phosphatidylcholine (1-18:0, 2-18:1) ⇌ 1-acylglycerophosphocholine (18:0) + cardiolipin (1-18:1, 2-18:1, 3-16:0, 4-16:1)  (mitochondrial membrane)
   Genes: YPR140W [Seq_5514]
   Evidence: PMID 22345606

184. MLCL (2-18:1, 3-16:1, 4-16:1):PC (1-18:0, 2-18:1) acyltransferase, mitochondrial membrane, EC 2.3.1.23
   monolysocardiolipin (2-18:1, 3-16:1, 4-16:1) + phosphatidylcholine (1-18:0, 2-18:1) ⇌ 1-acylglycerophosphocholine (18:0) + cardiolipin (1-18:1, 2-18:1, 3-16:1, 4-16:1)  (mitochondrial membrane)
   Genes: YPR140W [Seq_5514]
   Evidence: PMID 22345606

185. MLCL (2-18:1, 3-18:0, 4-16:1):PC (1-18:0, 2-16:1) acyltransferase, mitochondrial membrane, EC 2.3.1.23
   monolysocardiolipin (2-18:1, 3-18:0, 4-16:1) + phosphatidylcholine (1-18:0, 2-16:1) ⇌ cardiolipin (1-16:1, 2-18:1, 3-18:0, 4-16:1) + 1-acylglycerophosphocholine (18:0)  (mitochondrial membrane)
   Genes: YPR140W [Seq_5514]
   Evidence: PMID 22345606

186. CL (1-16:1, 2-18:1, 3-18:0, 4-16:1) phospholipase (3-position), mitochondrial membrane, EC 3.5.1.-
   H2O + cardiolipin (1-16:1, 2-18:1, 3-18:0, 4-16:1) → H+ + stearate + monolysocardiolipin (1-16:1, 2-18:1, 4-16:1)  (mitochondrial membrane)
   Genes: YGR110W [Seq_3386]
   Evidence: PMID 22345606

187. MLCL (1-16:1, 2-18:1, 4-16:1):PC (1-16:0, 2-18:1) acyltransferase, mitochondrial membrane, EC 2.3.1.23
   monolysocardiolipin (1-16:1, 2-18:1, 4-16:1) + phosphatidylcholine (1-16:0, 2-18:1) ⇌ cardiolipin (1-16:1, 2-18:1, 3-18:1, 4-16:1) + 1-acylglycerophosphocholine (16:0)  (mitochondrial membrane)
   Genes: YPR140W [Seq_5514]
   Evidence: PMID 22345606

188. MLCL (2-18:1, 3-18:1, 4-16:1):PC (1-16:0, 2-16:1) acyltransferase, mitochondrial membrane, EC 2.3.1.23
   monolysocardiolipin (2-18:1, 3-18:1, 4-16:1) + phosphatidylcholine (1-16:0, 2-16:1) ⇌ cardiolipin (1-16:1, 2-18:1, 3-18:1, 4-16:1) + 1-acylglycerophosphocholine (16:0)  (mitochondrial membrane)
   Genes: YPR140W [Seq_5514]
   Evidence: PMID 22345606

189. MLCL (2-18:1, 3-18:1, 4-16:1):PC (1-16:1, 2-16:1) acyltransferase, mitochondrial membrane, EC 2.3.1.23
   monolysocardiolipin (2-18:1, 3-18:1, 4-16:1) + phosphatidylcholine (1-16:1, 2-16:1) ⇌ cardiolipin (1-16:1, 2-18:1, 3-18:1, 4-16:1) + 1-acylglycerophosphocholine (16:1)  (mitochondrial membrane)
   Genes: YPR140W [Seq_5514]
   Evidence: PMID 22345606

190. MLCL (2-18:1, 3-18:1, 4-16:1):PC (1-18:0, 2-16:1) acyltransferase, mitochondrial membrane, EC 2.3.1.23
   monolysocardiolipin (2-18:1, 3-18:1, 4-16:1) + phosphatidylcholine (1-18:0, 2-16:1) ⇌ cardiolipin (1-16:1, 2-18:1, 3-18:1, 4-16:1) + 1-acylglycerophosphocholine (18:0)  (mitochondrial membrane)
   Genes: YPR140W [Seq_5514]
   Evidence: PMID 22345606

191. MLCL (2-18:1, 3-18:1, 4-16:1):PC (1-18:1, 2-16:1) acyltransferase, mitochondrial membrane, EC 2.3.1.23
   monolysocardiolipin (2-18:1, 3-18:1, 4-16:1) + phosphatidylcholine (1-18:1, 2-16:1) ⇌ cardiolipin (1-16:1, 2-18:1, 3-18:1, 4-16:1) + 1-acylglycerophosphocholine (18:1)  (mitochondrial membrane)
   Genes: YPR140W [Seq_5514]
   Evidence: PMID 22345606

192. MLCL (1-16:1, 2-18:1, 4-16:1):PC (1-16:1, 2-18:1) acyltransferase, mitochondrial membrane, EC 2.3.1.23
   monolysocardiolipin (1-16:1, 2-18:1, 4-16:1) + phosphatidylcholine (1-16:1, 2-18:1) ⇌ cardiolipin (1-16:1, 2-18:1, 3-18:1, 4-16:1) + 1-acylglycerophosphocholine (16:1)  (mitochondrial membrane)
   Genes: YPR140W [Seq_5514]
   Evidence: PMID 22345606

193. MLCL (1-16:1, 2-18:1, 4-16:1):PC (1-18:0, 2-18:1) acyltransferase, mitochondrial membrane, EC 2.3.1.23
   monolysocardiolipin (1-16:1, 2-18:1, 4-16:1) + phosphatidylcholine (1-18:0, 2-18:1) ⇌ cardiolipin (1-16:1, 2-18:1, 3-18:1, 4-16:1) + 1-acylglycerophosphocholine (18:0)  (mitochondrial membrane)
   Genes: YPR140W [Seq_5514]
   Evidence: PMID 22345606

194. MLCL (1-16:1, 2-18:1, 4-16:1):PC (1-18:1, 2-18:1) acyltransferase, mitochondrial membrane, EC 2.3.1.23
   monolysocardiolipin (1-16:1, 2-18:1, 4-16:1) + phosphatidylcholine (1-18:1, 2-18:1) ⇌ cardiolipin (1-16:1, 2-18:1, 3-18:1, 4-16:1) + 1-acylglycerophosphocholine (18:1)  (mitochondrial membrane)
   Genes: YPR140W [Seq_5514]
   Evidence: PMID 22345606

195. MLCL (2-18:1, 3-16:0, 4-16:1):PC (1-18:1, 2-18:1) acyltransferase, mitochondrial membrane, EC 2.3.1.23
   monolysocardiolipin (2-18:1, 3-16:0, 4-16:1) + phosphatidylcholine (1-18:1, 2-18:1) ⇌ 1-acylglycerophosphocholine (18:1) + cardiolipin (1-18:1, 2-18:1, 3-16:0, 4-16:1)  (mitochondrial membrane)
   Genes: YPR140W [Seq_5514]
   Evidence: PMID 22345606

196. MLCL (2-18:1, 3-16:1, 4-16:1):PC (1-18:1, 2-18:1) acyltransferase, mitochondrial membrane, EC 2.3.1.23
   monolysocardiolipin (2-18:1, 3-16:1, 4-16:1) + phosphatidylcholine (1-18:1, 2-18:1) ⇌ 1-acylglycerophosphocholine (18:1) + cardiolipin (1-18:1, 2-18:1, 3-16:1, 4-16:1)  (mitochondrial membrane)
   Genes: YPR140W [Seq_5514]
   Evidence: PMID 22345606

197. MLCL (2-18:1, 3-18:0, 4-16:1):PC (1-18:1, 2-16:1) acyltransferase, mitochondrial membrane, EC 2.3.1.23
   monolysocardiolipin (2-18:1, 3-18:0, 4-16:1) + phosphatidylcholine (1-18:1, 2-16:1) ⇌ cardiolipin (1-16:1, 2-18:1, 3-18:0, 4-16:1) + 1-acylglycerophosphocholine (18:1)  (mitochondrial membrane)
   Genes: YPR140W [Seq_5514]
   Evidence: PMID 22345606

198. MLCL (2-18:1, 3-18:0, 4-16:1):PC (1-16:0, 2-16:1) acyltransferase, mitochondrial membrane, EC 2.3.1.23
   monolysocardiolipin (2-18:1, 3-18:0, 4-16:1) + phosphatidylcholine (1-16:0, 2-16:1) ⇌ cardiolipin (1-16:1, 2-18:1, 3-18:0, 4-16:1) + 1-acylglycerophosphocholine (16:0)  (mitochondrial membrane)
   Genes: YPR140W [Seq_5514]
   Evidence: PMID 22345606

199. MLCL (2-18:1, 3-18:0, 4-16:1):PC (1-16:1, 2-16:1) acyltransferase, mitochondrial membrane, EC 2.3.1.23
   monolysocardiolipin (2-18:1, 3-18:0, 4-16:1) + phosphatidylcholine (1-16:1, 2-16:1) ⇌ cardiolipin (1-16:1, 2-18:1, 3-18:0, 4-16:1) + 1-acylglycerophosphocholine (16:1)  (mitochondrial membrane)
   Genes: YPR140W [Seq_5514]
   Evidence: PMID 22345606

200. MLCL (2-18:1, 3-16:0, 4-16:1):PC (1-16:1, 2-18:1) acyltransferase, mitochondrial membrane, EC 2.3.1.23
   monolysocardiolipin (2-18:1, 3-16:0, 4-16:1) + phosphatidylcholine (1-16:1, 2-18:1) ⇌ 1-acylglycerophosphocholine (16:1) + cardiolipin (1-18:1, 2-18:1, 3-16:0, 4-16:1)  (mitochondrial membrane)
   Genes: YPR140W [Seq_5514]
   Evidence: PMID 22345606

201. MLCL (2-18:1, 3-16:1, 4-16:1):PC (1-16:1, 2-18:1) acyltransferase, mitochondrial membrane, EC 2.3.1.23
   monolysocardiolipin (2-18:1, 3-16:1, 4-16:1) + phosphatidylcholine (1-16:1, 2-18:1) ⇌ 1-acylglycerophosphocholine (16:1) + cardiolipin (1-18:1, 2-18:1, 3-16:1, 4-16:1)  (mitochondrial membrane)
   Genes: YPR140W [Seq_5514]
   Evidence: PMID 22345606

202. MLCL (2-18:1, 3-18:0, 4-16:1):PC (1-16:1, 2-18:1) acyltransferase, mitochondrial membrane, EC 2.3.1.23
   monolysocardiolipin (2-18:1, 3-18:0, 4-16:1) + phosphatidylcholine (1-16:1, 2-18:1) ⇌ 1-acylglycerophosphocholine (16:1) + cardiolipin (1-18:1, 2-18:1, 3-18:0, 4-16:1)  (mitochondrial membrane)
   Genes: YPR140W [Seq_5514]
   Evidence: PMID 22345606

203. MLCL (2-18:1, 3-18:1, 4-16:1):PC (1-16:1, 2-18:1) acyltransferase, mitochondrial membrane, EC 2.3.1.23
   monolysocardiolipin (2-18:1, 3-18:1, 4-16:1) + phosphatidylcholine (1-16:1, 2-18:1) ⇌ 1-acylglycerophosphocholine (16:1) + cardiolipin (1-18:1, 2-18:1, 3-18:1, 4-16:1)  (mitochondrial membrane)
   Genes: YPR140W [Seq_5514]
   Evidence: PMID 22345606

204. MLCL (2-18:1, 3-16:0, 4-18:1):PC (1-16:1, 2-16:1) acyltransferase, mitochondrial membrane, EC 2.3.1.23
   monolysocardiolipin (2-18:1, 3-16:0, 4-18:1) + phosphatidylcholine (1-16:1, 2-16:1) ⇌ cardiolipin (1-16:1, 2-18:1, 3-16:0, 4-18:1) + 1-acylglycerophosphocholine (16:1)  (mitochondrial membrane)
   Genes: YPR140W [Seq_5514]
   Evidence: PMID 22345606

205. CL (1-16:1, 2-18:1, 3-16:0, 4-18:1) phospholipase (3-position), mitochondrial membrane, EC 3.5.1.-
   H2O + cardiolipin (1-16:1, 2-18:1, 3-16:0, 4-18:1) → H+ + palmitate + monolysocardiolipin (1-16:1, 2-18:1, 4-18:1)  (mitochondrial membrane)
   Genes: YGR110W [Seq_3386]
   Evidence: PMID 22345606

206. MLCL (1-16:1, 2-18:1, 4-18:1):PC (1-16:0, 2-16:1) acyltransferase, mitochondrial membrane, EC 2.3.1.23
   monolysocardiolipin (1-16:1, 2-18:1, 4-18:1) + phosphatidylcholine (1-16:0, 2-16:1) ⇌ cardiolipin (1-16:1, 2-18:1, 3-16:1, 4-18:1) + 1-acylglycerophosphocholine (16:0)  (mitochondrial membrane)
   Genes: YPR140W [Seq_5514]
   Evidence: PMID 22345606

207. MLCL (2-18:1, 3-16:1, 4-18:1):PC (1-16:0, 2-16:1) acyltransferase, mitochondrial membrane, EC 2.3.1.23
   monolysocardiolipin (2-18:1, 3-16:1, 4-18:1) + phosphatidylcholine (1-16:0, 2-16:1) ⇌ cardiolipin (1-16:1, 2-18:1, 3-16:1, 4-18:1) + 1-acylglycerophosphocholine (16:0)  (mitochondrial membrane)
   Genes: YPR140W [Seq_5514]
   Evidence: PMID 22345606

208. MLCL (2-18:1, 3-16:1, 4-18:1):PC (1-16:1, 2-16:1) acyltransferase, mitochondrial membrane, EC 2.3.1.23
   monolysocardiolipin (2-18:1, 3-16:1, 4-18:1) + phosphatidylcholine (1-16:1, 2-16:1) ⇌ cardiolipin (1-16:1, 2-18:1, 3-16:1, 4-18:1) + 1-acylglycerophosphocholine (16:1)  (mitochondrial membrane)
   Genes: YPR140W [Seq_5514]
   Evidence: PMID 22345606

209. MLCL (2-18:1, 3-16:1, 4-18:1):PC (1-18:0, 2-16:1) acyltransferase, mitochondrial membrane, EC 2.3.1.23
   monolysocardiolipin (2-18:1, 3-16:1, 4-18:1) + phosphatidylcholine (1-18:0, 2-16:1) ⇌ cardiolipin (1-16:1, 2-18:1, 3-16:1, 4-18:1) + 1-acylglycerophosphocholine (18:0)  (mitochondrial membrane)
   Genes: YPR140W [Seq_5514]
   Evidence: PMID 22345606

210. MLCL (2-18:1, 3-16:1, 4-18:1):PC (1-18:1, 2-16:1) acyltransferase, mitochondrial membrane, EC 2.3.1.23
   monolysocardiolipin (2-18:1, 3-16:1, 4-18:1) + phosphatidylcholine (1-18:1, 2-16:1) ⇌ cardiolipin (1-16:1, 2-18:1, 3-16:1, 4-18:1) + 1-acylglycerophosphocholine (18:1)  (mitochondrial membrane)
   Genes: YPR140W [Seq_5514]
   Evidence: PMID 22345606

211. MLCL (1-16:1, 2-18:1, 4-18:1):PC (1-16:1, 2-16:1) acyltransferase, mitochondrial membrane, EC 2.3.1.23
   monolysocardiolipin (1-16:1, 2-18:1, 4-18:1) + phosphatidylcholine (1-16:1, 2-16:1) ⇌ cardiolipin (1-16:1, 2-18:1, 3-16:1, 4-18:1) + 1-acylglycerophosphocholine (16:1)  (mitochondrial membrane)
   Genes: YPR140W [Seq_5514]
   Evidence: PMID 22345606

212. MLCL (1-16:1, 2-18:1, 4-18:1):PC (1-18:0, 2-16:1) acyltransferase, mitochondrial membrane, EC 2.3.1.23
   monolysocardiolipin (1-16:1, 2-18:1, 4-18:1) + phosphatidylcholine (1-18:0, 2-16:1) ⇌ cardiolipin (1-16:1, 2-18:1, 3-16:1, 4-18:1) + 1-acylglycerophosphocholine (18:0)  (mitochondrial membrane)
   Genes: YPR140W [Seq_5514]
   Evidence: PMID 22345606

213. MLCL (1-16:1, 2-18:1, 4-18:1):PC (1-18:1, 2-16:1) acyltransferase, mitochondrial membrane, EC 2.3.1.23
   monolysocardiolipin (1-16:1, 2-18:1, 4-18:1) + phosphatidylcholine (1-18:1, 2-16:1) ⇌ cardiolipin (1-16:1, 2-18:1, 3-16:1, 4-18:1) + 1-acylglycerophosphocholine (18:1)  (mitochondrial membrane)
   Genes: YPR140W [Seq_5514]
   Evidence: PMID 22345606

214. MLCL (2-18:1, 3-18:0, 4-16:1):PC (1-18:1, 2-18:1) acyltransferase, mitochondrial membrane, EC 2.3.1.23
   monolysocardiolipin (2-18:1, 3-18:0, 4-16:1) + phosphatidylcholine (1-18:1, 2-18:1) ⇌ 1-acylglycerophosphocholine (18:1) + cardiolipin (1-18:1, 2-18:1, 3-18:0, 4-16:1)  (mitochondrial membrane)
   Genes: YPR140W [Seq_5514]
   Evidence: PMID 22345606

215. MLCL (2-18:1, 3-18:1, 4-16:1):PC (1-18:1, 2-18:1) acyltransferase, mitochondrial membrane, EC 2.3.1.23
   monolysocardiolipin (2-18:1, 3-18:1, 4-16:1) + phosphatidylcholine (1-18:1, 2-18:1) ⇌ 1-acylglycerophosphocholine (18:1) + cardiolipin (1-18:1, 2-18:1, 3-18:1, 4-16:1)  (mitochondrial membrane)
   Genes: YPR140W [Seq_5514]
   Evidence: PMID 22345606

216. MLCL (2-18:1, 3-16:0, 4-18:1):PC (1-18:1, 2-16:1) acyltransferase, mitochondrial membrane, EC 2.3.1.23
   monolysocardiolipin (2-18:1, 3-16:0, 4-18:1) + phosphatidylcholine (1-18:1, 2-16:1) ⇌ cardiolipin (1-16:1, 2-18:1, 3-16:0, 4-18:1) + 1-acylglycerophosphocholine (18:1)  (mitochondrial membrane)
   Genes: YPR140W [Seq_5514]
   Evidence: PMID 22345606

217. MLCL (2-18:1, 3-16:0, 4-18:1):PC (1-16:0, 2-16:1) acyltransferase, mitochondrial membrane, EC 2.3.1.23
   monolysocardiolipin (2-18:1, 3-16:0, 4-18:1) + phosphatidylcholine (1-16:0, 2-16:1) ⇌ cardiolipin (1-16:1, 2-18:1, 3-16:0, 4-18:1) + 1-acylglycerophosphocholine (16:0)  (mitochondrial membrane)
   Genes: YPR140W [Seq_5514]
   Evidence: PMID 22345606

218. MLCL (2-18:1, 3-16:0, 4-18:1):PC (1-18:0, 2-16:1) acyltransferase, mitochondrial membrane, EC 2.3.1.23
   monolysocardiolipin (2-18:1, 3-16:0, 4-18:1) + phosphatidylcholine (1-18:0, 2-16:1) ⇌ cardiolipin (1-16:1, 2-18:1, 3-16:0, 4-18:1) + 1-acylglycerophosphocholine (18:0)  (mitochondrial membrane)
   Genes: YPR140W [Seq_5514]
   Evidence: PMID 22345606

Subsystem: Glycerophospholipid metabolism